NFS1: innate immunity interactions
Curated in InnateDB. Organism: Homo sapiens.

ZWINT interacts with NFS1 (physical association). anti tag coimmunoprecipitation, epithelial cell, embryonic kidney cell line, PMID 26186194